a short-chain 2,3-saturated fatty acyl-CoA + O2 = a short-chain (2E)-enoyl-CoA + H2O2
Rhea reaction RHEA:78859

Participants:
- a short-chain 2,3-saturated fatty acyl-CoA [short-chain 3-substituted propanoyl-CoA(4−)]: CHEBI:87487; formula C24H35N7O17P3SR, charge -4; SMILES *CCC(=O)SCCNC(=O)CCNC(=O)[C@H](O)C(C)(C)COP(=O)([O-])OP(=O)([O-])OC[C@H]1O[C@@H](n2cnc3c(N)ncnc32)[C@H](O)[C@@H]1OP(=O)([O-])[O-]
- O2 [dioxygen]: CHEBI:15379; formula O2, charge 0; SMILES O=O
- a short-chain (2E)-enoyl-CoA [short-chain 2,3-trans-enoyl CoA(4−)]: CHEBI:87488; formula C24H33N7O17P3SR, charge -4; SMILES */C=C/C(=O)SCCNC(=O)CCNC(=O)[C@H](O)C(C)(C)COP(=O)([O-])OP(=O)([O-])OC[C@H]1O[C@@H](n2cnc3c(N)ncnc32)[C@H](O)[C@@H]1OP(=O)([O-])[O-]
- H2O2 [hydrogen peroxide]: CHEBI:16240; formula H2O2, charge 0; SMILES OO
Reaction SMILES (left to right): *CCC(=O)SCCNC(=O)CCNC(=O)[C@H](O)C(C)(C)COP(=O)([O-])OP(=O)([O-])OC[C@H]1O[C@@H](N2C=NC3=C2N=CN=C3N)[C@H](O)[C@@H]1OP(=O)([O-])[O-].O=O>>*/C=C/C(=O)SCCNC(=O)CCNC(=O)[C@H](O)C(C)(C)COP(=O)([O-])OP(=O)([O-])OC[C@H]1O[C@@H](N2C=NC3=C2N=CN=C3N)[C@H](O)[C@@H]1OP(=O)([O-])[O-].[H]OO[H]
Status: approved, chemically balanced.
Gene Ontology function: GO:0120522 short-chain fatty acyl-CoA oxidase activity
Comment: Parent reaction
Specific form of: a 2,3-saturated acyl-CoA + O2 = a (2E)-enoyl-CoA + H2O2 (RHEA:38959)
General form of 2 reaction(s):
- butanoyl-CoA + O2 = (2E)-butenoyl-CoA + H2O2 (RHEA:41964)
- pentanoyl-CoA + O2 = (2E)-pentenoyl-CoA + H2O2 (RHEA:66200)
